Phosphoheptose isomerase (gene GMHA, UniProt B9KFJ1, HMDBP14202); also called Sedoheptulose 7-phosphate isomerase

Organism: Campylobacter lari RM2100
EC: 5.3.1.28
Specific function: Catalyzes the isomerization of sedoheptulose 7-phosphate in D-glycero-D-manno-heptose 7-phosphate.
Domains: SIS_2 (PF13580)

Pathways
D-glycero-D-manno-heptose 7-phosphate biosynthesis; Lipopolysaccharide biosynthesis (map00540)

Associated metabolites
Sedoheptulose 7-phosphate

Gene Ontology
Biological process: carbohydrate metabolic process; D-glycero-D-manno-heptose 7-phosphate biosynthetic process
Cellular component: cytoplasm
Molecular function: zinc ion binding; carbohydrate derivative binding; D-sedoheptulose 7-phosphate isomerase activity

References
PMID 18713059